Relations of Homo sapiens INSYN2B in Comparative Toxicogenomics Database, through Pathway Commons

INSYN2B is affected by 2,2',5,5'-tetrachlorobiphenyl [PMID 36804509]; 2-palmitoylglycerol [PMID 37199045]; S-(1,2-dichlorovinyl)-L-cysteine [PMID 33725128]; aristolochic acid A [PMID 33212167]; benzo[a]pyrene [PMID 27901495]; benzo[a]pyrene diol epoxide I [PMID 20382639]; benzo[e]pyrene [PMID 30157460]; bisphenol A [PMID 27685785, 30816183]; cisplatin [PMID 27392435]; clothianidin [PMID 31626844]; formaldehyde [PMID 28937961]; methapyrilene [PMID 30157460]; mono(2-ethylhexyl) phthalate [PMID 36695872]; temozolomide [PMID 31758290]; valproic acid [PMID 24935251].